Curated chemical-gene interactions, Comparative Toxicogenomics Database
Organism: organism not stated

The compound binds to protein:
- ESRRG (PMID 21958216)

Compound: GSK 4716 (MeSH C545235)
